Pathway figure: Stochastic models of cell protrusion arising from spatiotemporal signaling and adhesion dynamics
Paper: Stochastic models of cell protrusion arising from spatiotemporal signaling and adhesion dynamics. Erik S. Welf, et al. Methods Cell Biol. ;110:223-241. PMC4117837, Figure 2
Candidate Homo sapiens genes, from OCR of the figure and alias matching: PAK4, PAK2, SRC, PAK1, GIT1, ARHGEF7, PAK5, PAK6, RHOG, RAC1, DOCK1, RAC2, RAC3, PAK3

Caption: The rate of formation of nascent adhesions depends on the ECM concentration, and the rates of nascent adhesion formation and turnover depend on the velocity of membrane protrusion. Nascent adhesions promote protrusion via Rac activation, either via a pathway utilizing βPix that is reinforced by positive feedback through PAK, or through a pathway involving DOCK180. Those nascent adhesions that are not turned over mature to form stable adhesions, a process that is reinforced by myosin-mediated feedback and attenuated by Src. Stable adhesions directly antagonize protrusion, disassemble over a relatively long time scale, and have a diminishing influence on processes at the leading edge as a function of their growing distance from the leading edge during protrusion.
